# alpha-D-Man-(1->2)-alpha-D-Man-(1->2)-alpha-D-Man-(1->3)-[alpha-D-Man-(1->6)]-beta-D-Man-(1->4)-beta-D-GlcNAc-(1->4)-alpha-D-GlcNAc(PP-Dol)
Type: small molecule
Organism: Homo sapiens
Identifier: CHEBI:133994

Curated causal relations that act on it:
ALG1 (Chitobiosyldiphosphodolichol beta-mannosyltransferase) up-regulates the quantity of alpha-D-Man-(1->2)-alpha-D-Man-(1->2)-alpha-D-Man-(1->3)-[alpha-D-Man-(1->6)]-beta-D-Man-(1->4)-beta-D-GlcNAc-(1->4)-alpha-D-GlcNAc(PP-Dol) (small molecule) by chemical modification.
  Evidence (PMID 28575298; Homo sapiens): The biosynthesis of eukaryotic lipid-linked oligosaccharides (LLOs) that act as donor substrates in eukaryotic protein N-glycosylation starts on the cytoplasmic side of the endoplasmic reticulum and includes the sequential addition of five mannose units to dolichol-pyrophosphate-GlcNAc2. These reactions are catalyzed by the Alg1, Alg2 and Alg11 gene products and yield Dol-PP-GlcNAc2Man5, an LLO intermediate that is subsequently flipped to the lumen of the endoplasmic reticulum.

ALG11 (GDP-Man:Man(3)GlcNAc(2)-PP-Dol alpha-1,2-mannosyltransferase) up-regulates the quantity of alpha-D-Man-(1->2)-alpha-D-Man-(1->2)-alpha-D-Man-(1->3)-[alpha-D-Man-(1->6)]-beta-D-Man-(1->4)-beta-D-GlcNAc-(1->4)-alpha-D-GlcNAc(PP-Dol) (small molecule) by chemical modification.
  Evidence (PMID 28575298; Homo sapiens): The biosynthesis of eukaryotic lipid-linked oligosaccharides (LLOs) that act as donor substrates in eukaryotic protein N-glycosylation starts on the cytoplasmic side of the endoplasmic reticulum and includes the sequential addition of five mannose units to dolichol-pyrophosphate-GlcNAc2. These reactions are catalyzed by the Alg1, Alg2 and Alg11 gene products and yield Dol-PP-GlcNAc2Man5, an LLO intermediate that is subsequently flipped to the lumen of the endoplasmic reticulum.

ALG2 (Alpha-1,3/1,6-mannosyltransferase ALG2) up-regulates the quantity of alpha-D-Man-(1->2)-alpha-D-Man-(1->2)-alpha-D-Man-(1->3)-[alpha-D-Man-(1->6)]-beta-D-Man-(1->4)-beta-D-GlcNAc-(1->4)-alpha-D-GlcNAc(PP-Dol) (small molecule) by chemical modification.
  Evidence (PMID 28575298; Homo sapiens): The biosynthesis of eukaryotic lipid-linked oligosaccharides (LLOs) that act as donor substrates in eukaryotic protein N-glycosylation starts on the cytoplasmic side of the endoplasmic reticulum and includes the sequential addition of five mannose units to dolichol-pyrophosphate-GlcNAc2. These reactions are catalyzed by the Alg1, Alg2 and Alg11 gene products and yield Dol-PP-GlcNAc2Man5, an LLO intermediate that is subsequently flipped to the lumen of the endoplasmic reticulum.